EC 6.3.5.6: asparaginyl-tRNA synthase (glutamine-hydrolyzing) (part 1 of 2)

Other names: Asp-AdT; aspartyl-tRNA(Asn) amidotransferase; Asp-tRNA(Asn) amidotransferase; GatCAB
Class: Ligases (EC 6.-.-.-) > Forming carbon-nitrogen bonds (EC 6.3.-.-) > Carbon--nitrogen ligases with glutamine as amido-N-donor (EC 6.3.5.-)
Reaction catalysed:
- L-aspartyl-tRNA(Asn) + L-glutamine + ATP + H2O = L-asparaginyl-tRNA(Asn) + L-glutamate + ADP + phosphate + 2 H(+)
Rhea reactions: L-aspartyl-tRNA(Asn) + L-glutamine + ATP + H2O = L-asparaginyl-tRNA(Asn) + L-glutamate + ADP + phosphate + 2 H(+) (RHEA:14513)
Comments:
- This reaction forms part of a two-reaction system for producing asparaginyl-tRNA in Deinococcus radiodurans and other organisms lacking a specific enzyme for asparagine synthesis.
- In the first step, a non-discriminating ligase (EC 6.1.1.23) mischarges tRNA(Asn) with aspartate, leading to the formation of aspartyl-tRNA(Asn).
- The aspartyl-tRNA(Asn) is not used in protein synthesis until the present enzyme converts it into asparaginyl-tRNA(Asn) (aspartyl-tRNA(Asp) is not a substrate for this enzyme).
- A glutaminase subunit (cf. EC 3.5.1.2) produces an ammonia molecule that is transferred by a 30 A tunnel to a synthase subunit, where it is ligated to the carboxy group that has been activated by phosphorylation.
- Bacterial GatCAB complexes also has the activity of EC 6.3.5.7.
Cofactors recorded on its proteins: Mg(2+) (564)

Swiss-Prot proteins (564 in 562 organisms):
- Acaryochloris marina (strain MBIC 11017): gatB (B0BZQ6)
- Acidiphilium cryptum (strain JF-5): gatB (A5FWV7)
- Acinetobacter baylyi (strain ATCC 33305 / BD413 / ADP1): gatB (Q6FDY4)
- Aeropyrum pernix (strain ATCC 700893 / DSM 11879 / JCM 9820 / NBRC 100138 / K1): gatB (Q9YB79)
- Afipia carboxidovorans (strain ATCC 49405 / DSM 1227 / KCTC 32145 / OM5) (Oligotropha carboxidovorans): gatB (B6JFW6)
- Agathobacter rectalis (strain ATCC 33656 / DSM 3377 / JCM 17463 / KCTC 5835 / VPI 0990) (Eubacterium rectale): gatB (C4ZHC0)
- Agrobacterium fabrum (strain C58 / ATCC 33970) (Agrobacterium tumefaciens (strain C58)): gatB (Q8UFS3)
- Albidiferax ferrireducens (strain ATCC BAA-621 / DSM 15236 / T118) (Rhodoferax ferrireducens): gatB (Q21RH8)
- Alcanivorax borkumensis (strain ATCC 700651 / DSM 11573 / NCIMB 13689 / SK2): gatB (Q0VS73)
- Alkalilimnicola ehrlichii (strain ATCC BAA-1101 / DSM 17681 / MLHE-1): gatB (Q0ACB6)
- Anaeromyxobacter dehalogenans (strain 2CP-C): gatB (Q2IH95)
- Anaeromyxobacter dehalogenans (strain ATCC BAA-258 / DSM 21875 / 2CP-1): gatB (B8JBQ0)
- Anaeromyxobacter sp. (strain Fw109-5): gatB (A7HIG8)
- Anaeromyxobacter sp. (strain K): gatB (B4UIV0)
- Anaplasma marginale (strain Florida): gatB (B9KI71)
- Anaplasma marginale (strain St. Maries): gatB (Q5PB50)
- Anaplasma phagocytophilum (strain HZ): gatB (Q2GKN0)
- Aquifex aeolicus (strain VF5): gatB (O66766)
- Archaeoglobus fulgidus (strain ATCC 49558 / DSM 4304 / JCM 9628 / NBRC 100126 / VC-16): gatB (O28164)
- Aromatoleum aromaticum (strain DSM 19018 / LMG 30748 / EbN1) (Azoarcus sp. (strain EbN1)): gatB (Q5P4D1)
- Arthrobacter sp. (strain FB24): gatB (A0JUI2)
- Azoarcus olearius: gatB (A1K1T3)
- Azorhizobium caulinodans (strain ATCC 43989 / DSM 5975 / JCM 20966 / LMG 6465 / NBRC 14845 / NCIMB 13405 / ORS 571): gatB (A8ICV0)
- Azotobacter vinelandii (strain DJ / ATCC BAA-1303): gatB (C1DQ36)
- Bacillus anthracis: gatB (Q81ZE7)
- Bacillus anthracis (strain A0248): gatB (C3PBQ5)
- Bacillus anthracis (strain CDC 684 / NRRL 3495): gatB (C3L560)
- Bacillus cereus (strain 03BB102): gatB (C1EV89)
- Bacillus cereus (strain AH187): gatB (B7HSY1)
- Bacillus cereus (strain AH820): gatB (B7JMB3)
- Bacillus cereus (strain ATCC 10987 / NRS 248): gatB (Q73EK7)
- Bacillus cereus (strain ATCC 14579 / DSM 31 / CCUG 7414 / JCM 2152 / NBRC 15305 / NCIMB 9373 / NCTC 2599 / NRRL B-3711): gatB (Q81IN2)
- Bacillus cereus (strain B4264): gatB (B7H4W3)
- Bacillus cereus (strain G9842): gatB (B7IUY0)
- Bacillus cereus (strain Q1): gatB (B9J1N1)
- Bacillus cereus (strain ZK / E33L): gatB (Q63GQ9)
- Bacillus cytotoxicus (strain DSM 22905 / CIP 110041 / 391-98 / NVH 391-98): gatB (A7GKK4)
- Bacillus licheniformis (strain ATCC 14580 / DSM 13 / JCM 2505 / CCUG 7422 / NBRC 12200 / NCIMB 9375 / NCTC 10341 / NRRL NRS-1264 / Gibson 46): gatB (Q65MP7)
- Bacillus mycoides (strain KBAB4) (Bacillus weihenstephanensis): gatB (A9VRH8)
- Bacillus pumilus (strain SAFR-032): gatB (A8FAS1)
- Bacillus subtilis (strain 168): gatB (O30509)
- Bacillus thuringiensis (strain Al Hakam): gatB (A0R922)
- Bacillus thuringiensis subsp. konkukian (strain 97-27): gatB (Q6HP80)
- Bacillus velezensis (strain DSM 23117 / BGSC 10A6 / LMG 26770 / FZB42) (Bacillus amyloliquefaciens subsp. plantarum): gatB (A7Z268)
- Bartonella bacilliformis (strain ATCC 35685 / KC583 / Herrer 020/F12,63): gatB (A1USB4)
- Bartonella henselae (strain ATCC 49882 / DSM 28221 / CCUG 30454 / Houston 1) (Rochalimaea henselae): gatB (Q6G3Y7)
- Bartonella quintana (strain Toulouse) (Rochalimaea quintana): gatB (Q6FZK7)
- Bartonella tribocorum (strain DSM 28219 / CCUG 45778 / CIP 105476 / IBS 506): gatB (A9ISC3)
- Bdellovibrio bacteriovorus (strain ATCC 15356 / DSM 50701 / NCIMB 9529 / HD100): gatB (P61341)
- Beijerinckia indica subsp. indica (strain ATCC 9039 / DSM 1715 / NCIMB 8712): gatB (B2IEA3)
- Bifidobacterium animalis subsp. lactis (strain AD011): gatB (B8DSI2)
- Bifidobacterium longum (strain DJO10A): gatB (B3DU31)
- Bifidobacterium longum (strain NCC 2705): gatB (Q8G769)
- Bifidobacterium longum subsp. infantis (strain ATCC 15697 / DSM 20088 / JCM 1222 / NCTC 11817 / S12): gatB (B7GTU7)
- Bordetella avium (strain 197N): gatB (Q2KU71)
- Bordetella bronchiseptica (strain ATCC BAA-588 / NCTC 13252 / RB50) (Alcaligenes bronchisepticus): gatB (Q7WEV0)
- Bordetella parapertussis (strain 12822 / ATCC BAA-587 / NCTC 13253): gatB (Q7W3H6)
- Bordetella pertussis (strain Tohama I / ATCC BAA-589 / NCTC 13251): gatB (Q7VSN3)
- Bordetella petrii (strain ATCC BAA-461 / DSM 12804 / CCUG 43448 / CIP 107267 / Se-1111R): gatB (A9I0H0)
- Borrelia duttonii (strain Ly): gatB (B5RLS6)
- Borrelia garinii subsp. bavariensis (strain ATCC BAA-2496 / DSM 23469 / PBi) (Borreliella bavariensis): gatB (Q661S6)
- Borrelia hermsii (strain HS1 / DAH): gatB (B2S048)
- Borrelia recurrentis (strain A1): gatB (B5RRF5)
- Borrelia turicatae (strain 91E135): gatB (A1QZD3)
- Borreliella afzelii (strain PKo) (Borrelia afzelii): gatB (Q0SNH1)
- Borreliella burgdorferi (strain ATCC 35210 / DSM 4680 / CIP 102532 / B31) (Borrelia burgdorferi): gatB (O51316)
- Borreliella burgdorferi (strain ZS7) (Borrelia burgdorferi): gatB (B7J1R6)
- Brachyspira hyodysenteriae (strain ATCC 49526 / WA1): gatB (C0R214)
- Bradyrhizobium diazoefficiens (strain JCM 10833 / BCRC 13528 / IAM 13628 / NBRC 14792 / USDA 110): gatB (Q89K31)
- Bradyrhizobium sp. (strain BTAi1 / ATCC BAA-1182): gatB (A5EKP2)
- Brevibacillus brevis (strain 47 / JCM 6285 / NBRC 100599): gatB (C0Z4E5)
- Brucella abortus (strain 2308): gatB (Q2YNL2)
- Brucella abortus (strain S19): gatB (B2S5D2)
- Brucella abortus biovar 1 (strain 9-941): gatB (Q57DK8)
- Brucella anthropi (strain ATCC 49188 / DSM 6882 / CCUG 24695 / JCM 21032 / LMG 3331 / NBRC 15819 / NCTC 12168 / Alc 37) (Ochrobactrum anthropi): gatB (A6X191)
- Brucella canis (strain ATCC 23365 / NCTC 10854 / RM-666): gatB (A9MAS2)
- Brucella melitensis biotype 1 (strain ATCC 23456 / CCUG 17765 / NCTC 10094 / 16M): gatB (P64197)
- Brucella melitensis biotype 2 (strain ATCC 23457): gatB (C0RIN3)
- Brucella ovis (strain ATCC 25840 / 63/290 / NCTC 10512): gatB (A5VQ81)
- Brucella suis (strain ATCC 23445 / NCTC 10510): gatB (B0CLM5)
- Brucella suis biovar 1 (strain 1330): gatB (P64198)
- Burkholderia ambifaria (strain ATCC BAA-244 / DSM 16087 / CCUG 44356 / LMG 19182 / AMMD) (Burkholderia cepacia (strain AMMD)): gatB (Q0BAV5)
- Burkholderia ambifaria (strain MC40-6): gatB (B1YPV7)
- Burkholderia cenocepacia (strain ATCC BAA-245 / DSM 16553 / LMG 16656 / NCTC 13227 / J2315 / CF5610) (Burkholderia cepacia (strain J2315)): gatB (B4E7X7)
- Burkholderia cenocepacia (strain HI2424): gatB (A0KBH8)
- Burkholderia lata (strain ATCC 17760 / DSM 23089 / LMG 22485 / NCIMB 9086 / R18194 / 383): gatB (Q39BW4)
- Burkholderia mallei (strain ATCC 23344): gatB (Q62MR3)
- Burkholderia mallei (strain NCTC 10229): gatB (A2S8J0)
- Burkholderia mallei (strain NCTC 10247): gatB (A3MNR7)
- Burkholderia mallei (strain SAVP1): gatB (A1V775)
- Burkholderia multivorans (strain ATCC 17616 / 249): gatB (A9AC50)
- Burkholderia orbicola (strain AU 1054): gatB (Q1BSL3)
- Burkholderia orbicola (strain MC0-3): gatB (B1K0H6)
- Burkholderia pseudomallei (strain 1106a): gatB (A3NQ46)
- Burkholderia pseudomallei (strain 1710b): gatB (Q3JXC0)
- Burkholderia pseudomallei (strain 668): gatB (A3N4F5)
- Burkholderia pseudomallei (strain K96243): gatB (Q63YJ8)
- Burkholderia thailandensis (strain ATCC 700388 / DSM 13276 / CCUG 48851 / CIP 106301 / E264): gatB (Q2T292)
- Burkholderia vietnamiensis (strain G4 / LMG 22486) (Burkholderia cepacia (strain R1808)): gatB (A4JIS9)
- Caldanaerobacter subterraneus subsp. tengcongensis (strain DSM 15242 / JCM 11007 / NBRC 100824 / MB4) (Thermoanaerobacter tengcongensis): gatB (Q8RC39)
- Caldicellulosiruptor bescii (strain ATCC BAA-1888 / DSM 6725 / KCTC 15123 / Z-1320) (Anaerocellum thermophilum): gatB (B9MQ85)
- Caldicellulosiruptor saccharolyticus (strain ATCC 43494 / DSM 8903 / Tp8T 6331): gatB (A4XHY9)
- Campylobacter curvus (strain 525.92): gatB (A7GYS1)
- Campylobacter fetus subsp. fetus (strain 82-40): gatB (A0RP16)
- Campylobacter hominis (strain ATCC BAA-381 / DSM 21671 / CCUG 45161 / LMG 19568 / NCTC 13146 / CH001A): gatB (A7I1W4)
- Campylobacter jejuni (strain RM1221): gatB (Q5HTR7)
- Campylobacter jejuni subsp. doylei (strain ATCC BAA-1458 / RM4099 / 269.97): gatB (A7H2I0)
- Campylobacter jejuni subsp. jejuni serotype O:2 (strain ATCC 700819 / NCTC 11168): gatB (Q9PN98)
- Campylobacter jejuni subsp. jejuni serotype O:23/36 (strain 81-176): gatB (A1W0I1)
- Campylobacter jejuni subsp. jejuni serotype O:6 (strain 81116 / NCTC 11828): gatB (A8FMQ3)
- Carboxydothermus hydrogenoformans (strain ATCC BAA-161 / DSM 6008 / Z-2901): gatB (Q3AD35)
- Caulobacter vibrioides (strain ATCC 19089 / CIP 103742 / CB 15) (Caulobacter crescentus): gatB (Q9A5L1)
- Cellvibrio japonicus (strain Ueda107) (Pseudomonas fluorescens subsp. cellulosa): gatB (B3PC09)
- Cereibacter sphaeroides (strain ATCC 17023 / DSM 158 / JCM 6121 / CCUG 31486 / LMG 2827 / NBRC 12203 / NCIMB 8253 / ATH 2.4.1.) (Rhodobacter sphaeroides): gatB (Q3J4Z8)
- Cereibacter sphaeroides (strain ATCC 17025 / ATH 2.4.3) (Rhodobacter sphaeroides): gatB (A4WX55)
- Cereibacter sphaeroides (strain ATCC 17029 / ATH 2.4.9) (Rhodobacter sphaeroides): gatB (A3PHJ3)
- Cereibacter sphaeroides (strain KD131 / KCTC 12085) (Rhodobacter sphaeroides): gatB (B9KMT6)
- Chelativorans sp. (strain BNC1): gatB (Q11HL0)
- Chlamydia abortus (strain DSM 27085 / S26/3) (Chlamydophila abortus): gatB (Q5L6I8)
- Chlamydia caviae (strain ATCC VR-813 / DSM 19441 / 03DC25 / GPIC) (Chlamydophila caviae): gatB (Q823W6)
- Chlamydia felis (strain Fe/C-56) (Chlamydophila felis): gatB (Q253Q2)
- Chlamydia muridarum (strain MoPn / Nigg): gatB (Q9PL36)
- Chlamydia pneumoniae (Chlamydophila pneumoniae): gatB (Q9Z9G6)
- Chlamydia trachomatis serovar A (strain ATCC VR-571B / DSM 19440 / HAR-13): gatB (Q3KN18)
- Chlamydia trachomatis serovar D (strain ATCC VR-885 / DSM 19411 / UW-3/Cx): gatB (O84007)
- Chlamydia trachomatis serovar L2 (strain ATCC VR-902B / DSM 19102 / 434/Bu): gatB (B0B9B1)
- Chlamydia trachomatis serovar L2b (strain UCH-1/proctitis): gatB (B0BAZ0)
- Chlorobaculum parvum (strain DSM 263 / NCIMB 8327) (Chlorobium vibrioforme subsp. thiosulfatophilum): gatB (B3QRD6)
- Chlorobaculum tepidum (strain ATCC 49652 / DSM 12025 / NBRC 103806 / TLS) (Chlorobium tepidum): gatB (Q8KAE8)
- Chlorobium chlorochromatii (strain CaD3): gatB (Q3APF2)
- Chlorobium limicola (strain DSM 245 / NBRC 103803 / 6330): gatB (B3EHE8)
- Chlorobium luteolum (strain DSM 273 / BCRC 81028 / 2530) (Pelodictyon luteolum): gatB (Q3B6H8)
- Chlorobium phaeobacteroides (strain BS1): gatB (B3EP77)
- Chlorobium phaeobacteroides (strain DSM 266 / SMG 266 / 2430): gatB (A1BJ58)
- Chloroherpeton thalassium (strain ATCC 35110 / GB-78): gatB (B3QTR8)
- Chromobacterium violaceum (strain ATCC 12472 / DSM 30191 / JCM 1249 / CCUG 213 / NBRC 12614 / NCIMB 9131 / NCTC 9757 / MK): gatB (Q7NPY8)
- Citrifermentans bemidjiense (strain ATCC BAA-1014 / DSM 16622 / JCM 12645 / Bem) (Geobacter bemidjiensis): gatB (B5ED20)
- Clavibacter michiganensis subsp. michiganensis (strain NCPPB 382): gatB (A5CQV0)
- Clavibacter sepedonicus (Clavibacter michiganensis subsp. sepedonicus): gatB (B0RGB2)
- Clostridium acetobutylicum (strain ATCC 824 / DSM 792 / JCM 1419 / IAM 19013 / LMG 5710 / NBRC 13948 / NRRL B-527 / VKM B-1787 / 2291 / W): gatB1 (Q97FQ8), gatB2 (Q97EX9)
- Clostridium beijerinckii (strain ATCC 51743 / NCIMB 8052) (Clostridium acetobutylicum): gatB (A6LVB6)
- Clostridium botulinum (strain 657 / Type Ba4): gatB (C3KU96)
- Clostridium botulinum (strain ATCC 19397 / Type A): gatB (A7FYL2)
- Clostridium botulinum (strain Alaska E43 / Type E3): gatB (B2UZ27)
- Clostridium botulinum (strain Eklund 17B / Type B): gatB (B2TJ00)
- Clostridium botulinum (strain Hall / ATCC 3502 / NCTC 13319 / Type A): gatB (A5I6Z2)
- Clostridium botulinum (strain Kyoto / Type A2): gatB (C1FLD8)
- Clostridium botulinum (strain Langeland / NCTC 10281 / Type F): gatB (A7GIK1)
- Clostridium botulinum (strain Loch Maree / Type A3): gatB (B1L1G8)
- Clostridium botulinum (strain Okra / Type B1): gatB (B1INF6)
- Clostridium kluyveri (strain ATCC 8527 / DSM 555 / NBRC 12016 / NCIMB 10680 / K1): gatB (A5N2W5)
- Clostridium kluyveri (strain NBRC 12016): gatB (B9DWL7)
- Clostridium novyi (strain NT): gatB (A0Q2P9)
- Clostridium tetani (strain Massachusetts / E88): gatB (Q891I2)
- Coprothermobacter proteolyticus (strain ATCC 35245 / DSM 5265 / OCM 4 / BT): gatB (B5Y6U9)
- Corynebacterium diphtheriae (strain ATCC 700971 / NCTC 13129 / Biotype gravis): gatB (P61342)
- Corynebacterium efficiens (strain DSM 44549 / YS-314 / AJ 12310 / JCM 11189 / NBRC 100395): gatB (Q8FPY5)
- Corynebacterium glutamicum (strain ATCC 13032 / DSM 20300 / JCM 1318 / BCRC 11384 / CCUG 27702 / LMG 3730 / NBRC 12168 / NCIMB 10025 / NRRL B-2784 / 534): gatB (Q8NR05)
- Corynebacterium glutamicum (strain R): gatB (A4QDM0)
- Corynebacterium jeikeium (strain K411): gatB (Q4JUN0)
- Coxiella burnetii (strain CbuG_Q212) (Coxiella burnetii (strain Q212)): gatB (B6IZ24)
- Coxiella burnetii (strain CbuK_Q154) (Coxiella burnetii (strain Q154)): gatB (B6J4H6)
- Coxiella burnetii (strain Dugway 5J108-111): gatB (A9KBI1)
- Coxiella burnetii (strain RSA 331 / Henzerling II): gatB (A9N8Z5)
- Coxiella burnetii (strain RSA 493 / Nine Mile phase I): gatB (Q83BM8)
- Crocosphaera subtropica (strain ATCC 51142 / BH68) (Cyanothece sp. (strain ATCC 51142)): gatB (B1WYK7)
- Cupriavidus metallidurans (strain ATCC 43123 / DSM 2839 / NBRC 102507 / CH34) (Ralstonia metallidurans): gatB (Q1LSE4)
- Cupriavidus necator (strain ATCC 17699 / DSM 428 / KCTC 22496 / NCIMB 10442 / H16 / Stanier 337) (Ralstonia eutropha): gatB (Q0KFG1)
- Cupriavidus pinatubonensis (strain JMP 134 / LMG 1197) (Cupriavidus necator (strain JMP 134)): gatB (Q477I0)
- Cupriavidus taiwanensis (strain DSM 17343 / BCRC 17206 / CCUG 44338 / CIP 107171 / LMG 19424 / R1) (Ralstonia taiwanensis (strain LMG 19424)): gatB (B2AG22)
- Cutibacterium acnes (strain DSM 16379 / KPA171202) (Propionibacterium acnes): gatB (Q6A8P4)
- Dechloromonas aromatica (strain RCB): gatB (Q47JV2)
- Dehalococcoides mccartyi (strain ATCC BAA-2266 / KCTC 15142 / 195) (Dehalococcoides ethenogenes (strain 195)): gatB (Q3Z6A1)
- Dehalococcoides mccartyi (strain CBDB1): gatB (Q3ZW41)
- Deinococcus deserti (strain DSM 17065 / CIP 109153 / LMG 22923 / VCD115): gatB (C1CZY8)
- Deinococcus radiodurans (strain ATCC 13939 / DSM 20539 / JCM 16871 / CCUG 27074 / LMG 4051 / NBRC 15346 / NCIMB 9279 / VKM B-1422 / R1): gatB (Q9RRD7)
- Desulfatibacillum aliphaticivorans: gatB (B8FJV3)
- Desulfotalea psychrophila (strain LSv54 / DSM 12343): gatB (Q6AQD0)
- Desulfovibrio desulfuricans (strain ATCC 27774 / DSM 6949 / MB): gatB (B8J0A8)
- Dichelobacter nodosus (strain VCS1703A): gatB (A5EW27)
- Dinoroseobacter shibae (strain DSM 16493 / NCIMB 14021 / DFL 12): gatB (A8LI95)
- Ectopseudomonas mendocina (strain ymp) (Pseudomonas mendocina): gatB (A4XQK5)
- Ehrlichia canis (strain Jake): gatB (Q3YSJ0)
- Ehrlichia chaffeensis (strain ATCC CRL-10679 / Arkansas): gatB (Q2GG24)
- Ehrlichia ruminantium (strain Gardel): gatB (Q5FHD2)
- Ehrlichia ruminantium (strain Welgevonden): gatB (Q5HBP2)
- Ehrlichia sennetsu (strain ATCC VR-367 / Miyayama) (Neorickettsia sennetsu): gatB (Q2GEW1)
- Elusimicrobium minutum (strain Pei191): gatB (B2KE80)
- Endomicrobium trichonymphae: gatB (B1GZD2)
- Enterococcus faecalis (strain ATCC 700802 / V583): gatB (Q837V2)
- Erythrobacter litoralis (strain HTCC2594): gatB (Q2ND71)
- Finegoldia magna (strain ATCC 29328 / DSM 20472 / WAL 2508) (Peptostreptococcus magnus): gatB (B0RZW3)
- Francisella tularensis subsp. holarctica (strain FTNF002-00 / FTA): gatB (A7NEM0)
- Francisella tularensis subsp. holarctica (strain LVS): gatB (Q2A1D9)
- Francisella tularensis subsp. holarctica (strain OSU18): gatB (Q0BK41)
- Francisella tularensis subsp. mediasiatica (strain FSC147): gatB (B2SEM7)
- Francisella tularensis subsp. novicida (strain ATCC 15482 / CCUG 33449 / U112): gatB (A0Q8I1)
- Francisella tularensis subsp. tularensis (strain FSC 198): gatB (Q14K48)
- Francisella tularensis subsp. tularensis (strain SCHU S4 / Schu 4): gatB (Q5NIP5)
- Francisella tularensis subsp. tularensis (strain WY96-3418): gatB (A4IVY4)
- Frankia casuarinae (strain DSM 45818 / CECT 9043 / HFP020203 / CcI3): gatB (Q2J6U8)
- Fusobacterium nucleatum subsp. nucleatum (strain ATCC 25586 / DSM 15643 / BCRC 10681 / CIP 101130 / JCM 8532 / KCTC 2640 / LMG 13131 / VPI 4355): gatB (Q8R680)
- Geobacillus kaustophilus (strain HTA426): gatB (Q5L3B2)
- Geobacillus stearothermophilus (Bacillus stearothermophilus): gatB (Q93LE1)
- Geobacillus thermodenitrificans (strain NG80-2): gatB (A4IJZ3)
- Geobacter metallireducens (strain ATCC 53774 / DSM 7210 / GS-15): gatB (Q39ZK2)
- Geobacter sp. (strain M21): gatB (C6E6Z3)
- Geobacter sulfurreducens (strain ATCC 51573 / DSM 12127 / PCA): gatB (P61343)
- Geotalea daltonii (strain DSM 22248 / JCM 15807 / FRC-32) (Geobacter daltonii): gatB (B9LZ19)
- Geotalea uraniireducens (strain Rf4) (Geobacter uraniireducens): gatB (A5G9J8)
- Gillisella ampelina (strain ATCC BAA-846 / DSM 112012 / S4) (Agrobacterium vitis): gatB (B9JVJ7)
- Gloeobacter violaceus (strain ATCC 29082 / PCC 7421): gatB (Q7NI42)
- Gloeothece citriformis (strain PCC 7424) (Cyanothece sp. (strain PCC 7424)): gatB (B7KGN0)
- Gluconobacter oxydans (strain 621H) (Gluconobacter suboxydans): gatB (Q5FND4)
- Granulibacter bethesdensis (strain ATCC BAA-1260 / CGDNIH1): gatB (Q0BTK1)
- Hahella chejuensis (strain KCTC 2396): gatB (Q2SBG4)
- Halalkalibacterium halodurans (strain ATCC BAA-125 / DSM 18197 / FERM 7344 / JCM 9153 / C-125) (Bacillus halodurans): gatB (Q9Z9X0)
- Haloarcula marismortui (strain ATCC 43049 / DSM 3752 / JCM 8966 / VKM B-1809) (Halobacterium marismortui): gatB (Q5V1P6)
- Halobacterium salinarum (strain ATCC 700922 / JCM 11081 / NRC-1) (Halobacterium halobium): gatB (Q9HS93)
- Haloquadratum walsbyi (strain DSM 16790 / HBSQ001): gatB (Q18KP9)
- Halorhodospira halophila (strain DSM 244 / SL1) (Ectothiorhodospira halophila (strain DSM 244 / SL1)): gatB (A1WVR6)
- Helicobacter hepaticus (strain ATCC 51449 / 3B1): gatB (Q7VI13)
- Helicobacter pylori (strain ATCC 700392 / 26695) (Campylobacter pylori): gatB (O25372)
- Helicobacter pylori (strain HPAG1): gatB (Q1CTL2)
- Helicobacter pylori (strain J99 / ATCC 700824) (Campylobacter pylori J99): gatB (Q9ZLH6)
- Herminiimonas arsenicoxydans: gatB (A4G1L3)
- Herpetosiphon aurantiacus (strain ATCC 23779 / DSM 785 / 114-95): gatB (A9B5C4)
- Hydrogenovibrio crunogenus (strain DSM 25203 / XCL-2) (Thiomicrospira crunogena): gatB (Q31F54)
- Jannaschia sp. (strain CCS1): gatB (Q28R79)
- Janthinobacterium sp. (strain Marseille) (Minibacterium massiliensis): gatB (A6SUD6)
- Kineococcus radiotolerans (strain ATCC BAA-149 / DSM 14245 / SRS30216): gatB (A6W7L8)
- Lachnoclostridium phytofermentans (strain ATCC 700394 / DSM 18823 / ISDg) (Clostridium phytofermentans): gatB (A9KJ27)
- Lachnospira eligens (strain ATCC 27750 / DSM 3376 / VPI C15-48 / C15-B4) (Eubacterium eligens): gatB (C4Z3J5)
- Lacticaseibacillus casei (strain BL23) (Lactobacillus casei): gatB (B3WD58)
- Lacticaseibacillus paracasei (strain ATCC 334 / BCRC 17002 / CCUG 31169 / CIP 107868 / KCTC 3260 / NRRL B-441) (Lactobacillus paracasei): gatB (Q03AB9)
- Lactiplantibacillus plantarum (strain ATCC BAA-793 / NCIMB 8826 / WCFS1) (Lactobacillus plantarum): gatB (Q88XP6)
- Lactobacillus acidophilus (strain ATCC 700396 / NCK56 / N2 / NCFM): gatB (Q5FLL0)
- Lactobacillus delbrueckii subsp. bulgaricus (strain ATCC 11842 / DSM 20081 / BCRC 10696 / JCM 1002 / NBRC 13953 / NCIMB 11778 / NCTC 12712 / WDCM 00102 / Lb 14): gatB (Q1GBF3)
- Lactobacillus delbrueckii subsp. bulgaricus (strain ATCC BAA-365 / Lb-18): gatB (Q04BV6)
- Lactobacillus gasseri (strain ATCC 33323 / DSM 20243 / BCRC 14619 / CIP 102991 / JCM 1131 / KCTC 3163 / NCIMB 11718 / NCTC 13722 / AM63): gatB (Q041K6)
- Lactobacillus helveticus (strain DPC 4571): gatB (A8YTZ7)
- Lactobacillus johnsonii (strain CNCM I-12250 / La1 / NCC 533): gatB (P61344)
- Lactococcus lactis subsp. cremoris (strain MG1363): gatB (A2RHP6)
- Lactococcus lactis subsp. cremoris (strain SK11): gatB (Q032T2)
- Lactococcus lactis subsp. lactis (strain IL1403) (Streptococcus lactis): gatB (Q9CJ41)
- Laribacter hongkongensis (strain HLHK9): gatB (C1D5M8)
- Latilactobacillus sakei subsp. sakei (strain 23K) (Lactobacillus sakei subsp. sakei): gatB (Q38VD0)
- Lawsonia intracellularis (strain PHE/MN1-00): gatB (Q1MPL6)
- Legionella pneumophila (strain Corby): gatB (A5ICP3)
- Legionella pneumophila (strain Lens): gatB (Q5WVV9)
- Legionella pneumophila (strain Paris): gatB (Q5X4H4)
- Legionella pneumophila subsp. pneumophila (strain Philadelphia 1 / ATCC 33152 / DSM 7513): gatB (Q5ZUQ6)
- Leifsonia xyli subsp. xyli (strain CTCB07): gatB (Q6AEE9)
- Leptospira biflexa serovar Patoc (strain Patoc 1 / ATCC 23582 / Paris): gatB (B0SNZ7)
- Leptospira biflexa serovar Patoc (strain Patoc 1 / Ames): gatB (B0SFE8)
- Leptospira borgpetersenii serovar Hardjo-bovis (strain JB197): gatB (Q04PH9)
- Leptospira borgpetersenii serovar Hardjo-bovis (strain L550): gatB (Q055U6)
- Leptospira interrogans serogroup Icterohaemorrhagiae serovar Lai (strain 56601): gatB (Q8F9D9)
- Leptospira interrogans serogroup Icterohaemorrhagiae serovar copenhageni (strain Fiocruz L1-130): gatB (Q72VS5)
- Levilactobacillus brevis (strain ATCC 367 / BCRC 12310 / CIP 105137 / JCM 1170 / LMG 11437 / NCIMB 947 / NCTC 947) (Lactobacillus brevis): gatB (Q03Q17)
- Ligilactobacillus salivarius (strain UCC118) (Lactobacillus salivarius): gatB (Q1WSI0)
- Limosilactobacillus fermentum (strain NBRC 3956 / LMG 18251) (Lactobacillus fermentum): gatB (B2GDS5)
- Limosilactobacillus reuteri (strain DSM 20016) (Lactobacillus reuteri): gatB (A5VLG2)
- Limosilactobacillus reuteri subsp. reuteri (strain JCM 1112) (Lactobacillus reuteri): gatB (B2G8T5)
- Listeria innocua serovar 6a (strain ATCC BAA-680 / CLIP 11262): gatB (Q92AQ4)
- Listeria monocytogenes serotype 4a (strain HCC23): gatB (B8DFG9)
- Listeria monocytogenes serotype 4b (strain CLIP80459): gatB (C1KW53)
- Listeria monocytogenes serotype 4b (strain F2365): gatB (Q71YR4)
- Listeria monocytogenes serovar 1/2a (strain ATCC BAA-679 / EGD-e): gatB (Q8Y6D3)
- Listeria welshimeri serovar 6b (strain ATCC 35897 / DSM 20650 / CCUG 15529 / CIP 8149 / NCTC 11857 / SLCC 5334 / V8): gatB (A0AJK7)
- Lysinibacillus sphaericus (strain C3-41): gatB (B1HTX0)
- Macrococcoides caseolyticum (strain JCSC5402) (Macrococcus caseolyticus): gatB (B9E825)
- Malacoplasma penetrans (strain HF-2) (Mycoplasma penetrans): gatB (Q8EWJ2)
- Marinobacter nauticus (strain ATCC 700491 / DSM 11845 / VT8) (Marinobacter aquaeolei): gatB (A1U487)
- Marinomonas sp. (strain MWYL1): gatB (A6VWM9)
